Reaction: H2O + Cefepime <-> Substituted beta-amino acid (SABIO-RK)
MetaNetX Reaction: MNXR141817

Bacteroides fragilis: beta-lactamase (EC 3.5.2.6), ccrA (P25910). Source: Biochemical characterization of the metallo-beta-lactamase CcrA from Bacteroides fragilis TAL3636 (PMID 1510410).
  - H2O + Cefepime => Substituted beta-amino acid; rate law Michaelis-Menten; recombinant; pH 7.2, 25 °C; Km(Cefepime) 2.7e-05 M, kcat 58 s^-1
Enterobacter cloacae: beta-lactamase (EC 3.5.2.6), ampC (P05364). Source: Class C beta-lactamases operate at the diffusion limit for turnover of their preferred cephalosporin substrates (PMID 10390233).
  - H2O + Cefepime => Substituted beta-amino acid; rate law Michaelis-Menten; pH 7, 20 °C; concentration(Cefepime) 1e-05 to 0.00015 M, kcat/Km(Cefepime) 3.3e+05 ± 9e+04 M^-1 s^-1, kcat 3.7 ± 0.2 s^-1, Km(Cefepime) 1.1e-05 ± 3e-06 M, concentration(unknown compound) 1.5e-08 M
  - H2O + Cefepime => Substituted beta-amino acid; rate law Michaelis-Menten; pH 7, 20 °C; kcat 8.4 ± 0.6 s^-1, kcat/Km(Cefepime) 3.2e+05 ± 7e+04 M^-1 s^-1, concentration(Cefepime) 1e-05 to 0.00015 M, Km(Cefepime) 2.7e-05 ± 6e-06 M, concentration(unknown compound) 1.5e-08 M
  - H2O + Cefepime => Substituted beta-amino acid; rate law Michaelis-Menten; pH 7, 20 °C; concentration(Cefepime) 1e-05 to 0.00015 M, Km(Cefepime) 1.9e-05 ± 7e-06 M, kcat 7.4 ± 1.3 s^-1, concentration(unknown compound) 1.5e-08 M, kcat/Km(Cefepime) 3.9e+05 ± 1.7e+05 M^-1 s^-1
  - H2O + Cefepime => Substituted beta-amino acid; rate law Michaelis-Menten; pH 7, 20 °C; concentration(unknown compound) 1.5e-08 M, concentration(Cefepime) 1e-05 to 0.00015 M, kcat 3.3 ± 0.2 s^-1, kcat/Km(Cefepime) 3e+05 ± 8e+04 M^-1 s^-1, Km(Cefepime) 1.1e-05 ± 3e-06 M
  - H2O + Cefepime => Substituted beta-amino acid; rate law Michaelis-Menten; pH 7, 20 °C; kcat/Km(Cefepime) 3.1e+05 ± 1e+05 M^-1 s^-1, concentration(unknown compound) 1.5e-08 M, Km(Cefepime) 1e-05 ± 3e-06 M, concentration(Cefepime) 1e-05 to 0.00015 M, kcat 3.1 ± 0.5 s^-1
Escherichia coli: beta-lactamase (EC 3.5.2.6), blaCTX-M-14 (Q9L5C7). Source: Biochemical characterisation of the CTX-M-14 beta-lactamase (PMID 17207608).
  - Cefepime + H2O => Substituted beta-amino acid; kcat/Km(Cefepime) 1.4e+05 ± 1e+04 M^-1 s^-1
Morganella morganii: beta-lactamase (EC 3.5.2.6).
  - Cefepime + H2O => Substituted beta-amino acid; rate law Michaelis-Menten; recombinant; pH 7, 30 °C; kcat 0.008 ± 0.0007 s^-1, kcat/Km(Cefepime) 80 ± 7 M^-1 s^-1, Km(Cefepime) 9.5e-05 ± 9e-06 M
Proteus mirabilis: beta-lactamase (EC 3.5.2.6), Q9F0F5. Source: Characterization of a new extended-spectrum beta-lactamase (TEM-87) isolated in Proteus mirabilis during an Italian survey (PMID 11850290).
  - H2O + Cefepime => Substituted beta-amino acid; rate law Michaelis-Menten; recombinant; pH 7, 30 °C; Km(Cefepime) 2.3e-05 M, kcat/Km(Cefepime) 1.9e+05 M^-1 s^-1, kcat 4.4 s^-1
Pseudomonas aeruginosa: beta-lactamase (EC 3.5.2.6), blaVIM-13 (Q2HY42). Source: Characterization of the new metallo-beta-lactamase VIM-13 and its integron-borne gene from a Pseudomonas aeruginosa clinical isolate in Spain (PMID 18644957).
  - Cefepime + H2O => Substituted beta-amino acid; cofactor Zn2+; rate law Michaelis-Menten; recombinant; pH 7.5, 25 °C; kcat 61 ± 21 s^-1, concentration(Zn2+) 5e-05 M, Km(Cefepime) 0.00187 ± 0.000569 M, kcat/Km(Cefepime) 3.3e+04 M^-1 s^-1
Pseudomonas aeruginosa: beta-lactamase (EC 3.5.2.6), bla(BEL1) (Q3SAW3). Source: BEL-1, a novel clavulanic acid-inhibited extended-spectrum beta-lactamase, and the class 1 integron In120 in Pseudomonas aeruginosa (PMID 16127048).
  - H2O + Cefepime => Substituted beta-amino acid; recombinant; pH 7, 30 °C; kcat/Km(Cefepime) 7000 M^-1 s^-1, kcat 1 s^-1, Km(Cefepime) 0.00015 M
Pseudomonas aeruginosa: beta-lactamase (EC 3.5.2.6), blaVIM (Q9XAY4). Source: Characterization of the new metallo-beta-lactamase VIM-13 and its integron-borne gene from a Pseudomonas aeruginosa clinical isolate in Spain (PMID 18644957).
  - H2O + Cefepime => Substituted beta-amino acid; cofactor Zn2+; rate law Michaelis-Menten; recombinant; pH 7.5, 25 °C; Km(Cefepime) 0.000337 ± 0.00011 M, kcat/Km(Cefepime) 3.5e+05 M^-1 s^-1, concentration(Zn2+) 5e-05 M, kcat 119 ± 17 s^-1
Pseudomonas putida: beta-lactamase (EC 3.5.2.6), blaVIM-6 (Q8GCU7). Source: Characterisation of the metallo-beta-lactamase VIM-6 and its genetic support (PMID 18757180).
  - Cefepime + H2O => Substituted beta-amino acid
  values for wildtype VIM-6, 30.0 °C: kcat/Km(Cefepime) 4.2e+04 M^-1 s^-1
Serratia fonticola: beta-lactamase (EC 3.5.2.6), P80545. Source: Characterization and amino acid sequence analysis of a new oxyimino cephalosporin-hydrolyzing class A beta-lactamase from Serratia fonticola CUV (PMID 9300809).
  - Cefepime + H2O => Substituted beta-amino acid; rate law Michaelis-Menten; recombinant; pH 7, 37 °C; kcat/Km(Cefepime) 5.25e+05 M^-1 s^-1, kcat 225 s^-1, Km(Cefepime) 0.00043 M
Stenotrophomonas maltophilia: beta-lactamase (EC 3.5.2.6).
  - H2O + Cefepime => Substituted beta-amino acid; rate law Michaelis-Menten; recombinant; pH 7, 25 °C; Km(Cefepime) 0.00013 ± 3e-05 M, kcat/Km(Cefepime) 2.5e+04 M^-1 s^-1, concentration(Cefepime) 1.3e-05 to 0.0013 M, kcat 0.33 ± 0.04 s^-1